Taurocholic Acid
Canis lupus familiaris, Comparative Toxicogenomics Database, MeSH D013656

Interactions in context:
- SLCO1B3 protein results in increased transport of Taurocholic Acid (PMID 20079461)

Effects on cell and tissue processes:
- Indomethacin inhibits the reaction [Taurocholic Acid results in decreased regulation of blood pressure], in Cardiovascular System (PMID 3353585)
- Taurocholic Acid results in decreased regulation of blood pressure, in Cardiovascular System (PMID 3353585)
